HOXB7 (homeobox B7)
Signalling relations curated in SPIKE. Organism: Homo sapiens.

Upstream: MIR204 inhibits (-) HOXB7. Real-Time RT-PCR [Lee 2010, PMID 20369013]
Interacts with: PBX1 [PMID 7729685]; XRCC5 (IP) [PMID 17308091]; PRKDC (IP) [PMID 17308091]